Organism: Homo sapiens

Regulation collected from pathway and interaction resources:
- E2F4 (Transcription factor E2F4) regulates transcription of [this gene product] [HTRIdb; PMID 17531812]

Intercellular roles and location: intracellular, plasma membrane, plasma membrane transmembrane, transmembrane, transmembrane predicted

Target: SCIMP
Identifier: Q6UWF3
Protein name: SLP adapter and CSK-interacting membrane protein